Copb2: innate immunity interactions
Curated in InnateDB. Organism: Mus musculus.

Eed interacts with Copb2 (physical association). coimmunoprecipitation, stem cell, embryo, PMID 24457600; affinity chromatography technology, PMID 24457600